PAF1 (SGD:S000000483)
Organism: Saccharomyces cerevisiae S288C
Type: Gene Ontology causal activity model

Annotated activities:
- PAF1 has RNA polymerase II C-terminal domain phosphoserine binding [direct assay: PMID 22796944]
- PAF1 has RNA polymerase II complex binding; input RPO21 [physical interaction: PMID 16581788]
- PAF1 has chromatin binding [direct assay: PMID 11983171]
- PAF1 acts in transcription by RNA polymerase III [mutant phenotype: PMID 31501524]
- PAF1 acts in mRNA 3'-end processing [mutant phenotype: PMID 15149594]
- PAF1 acts in positive regulation of transcription elongation by RNA polymerase I [direct assay: PMID 20299458]
- PAF1 acts in snoRNA transcription by RNA polymerase II [mutant phenotype: PMID 16246725]
- PAF1 acts in transcription elongation by RNA polymerase I [mutant phenotype: PMID 19164765]
- PAF1 acts in transcription elongation by RNA polymerase II [genetic interaction: PMID 11927560]
- PAF1 acts in transcription by RNA polymerase I [mutant phenotype: PMID 20299458]
- PAF1 acts in global genome nucleotide-excision repair [mutant phenotype: PMID 21737840]
- PAF1 acts in negative regulation of transcription by RNA polymerase II [mutant phenotype: PMID 15180994]
- PAF1 acts in rDNA heterochromatin formation [mutant phenotype: PMID 16582434]
- PAF1 acts in regulation of transcription by RNA polymerase II (part of G1/S transition of mitotic cell cycle) [mutant phenotype: PMID 10219085]
- PAF1 acts in rRNA processing [mutant phenotype: PMID 20299458]
- PAF1 acts in regulation of transcription by RNA polymerase II [mutant phenotype: PMID 11884586]
- PAF1 acts in negative regulation of DNA recombination [mutant phenotype: PMID 9891041]
- PAF1 acts in DNA-templated transcription termination (part of sno(s)RNA transcription) [mutant phenotype: PMID 23109428]
- PAF1 acts in sno(s)RNA 3'-end processing [mutant phenotype: PMID 16246725]
- PAF1 acts in positive regulation of transcription elongation by RNA polymerase II [mutant phenotype: PMID 14710186]
- PAF1 acts in regulation of transcription-coupled nucleotide-excision repair [genetic interaction: PMID 21737840]
- PAF1 acts in negative regulation of mitophagy [mutant phenotype: PMID 31525119]
- CPX-1726 has transcription elongation factor activity; part of transcription elongation by RNA polymerase I [mutant phenotype: PMID 40398673]
Other statements:
- PAF1 (located in euchromatin) [direct assay: PMID 11983171]
- PAF1 (located in nucleus) [direct assay: PMID 15149594]
- PAF1 (part of Cdc73/Paf1 complex) [physical interaction: PMID 9032243]